A compound

Properties
Formula: C7H10O7
Exact mass: 206.0427
Mol weight: 206.15

Reactions
Acetyl-CoA + H2O + 2-Oxoglutarate <=> this compound + CoA (R00271, EC 2.3.3.14)
this compound <=> (Z)-But-1-ene-1,2,4-tricarboxylate + H2O (R03444, EC 4.2.1.114, 4.2.1.-)
this compound <=> Homoisocitrate (R09720, EC 4.2.1.114)

Pathways
Lysine biosynthesis (map00300)
Pyruvate metabolism (map00620)
Metabolic pathways (map01100)
Biosynthesis of secondary metabolites (map01110)
Microbial metabolism in diverse environments (map01120)
2-Oxocarboxylic acid metabolism (map01210)
Biosynthesis of amino acids (map01230)
Biosynthesis of cofactors (map01240)

Modules
Lysine biosynthesis, AAA pathway, 2-oxoglutarate => 2-aminoadipate => lysine (M00030)
Lysine biosynthesis, 2-oxoglutarate => 2-oxoadipate (M00433)
2-Oxocarboxylic acid chain extension, 2-oxoglutarate => 2-oxoadipate => 2-oxopimelate => 2-oxosuberate (M00608)

This compound is (R)-2-Hydroxybutane-1,2,4-tricarboxylate.
KEGG compound C01251
Also called: Homocitrate; Homocitric acid; 3-Hydroxy-3-carboxyadipic acid; (R)-2-Hydroxy-1,2,4-butanetricarboxylic acid

Cross-references
PubChem: 4471
PDB-CCD: HCA[PDBj]
NIKKAJI: J593.429J
